# dipeptidyl aminopeptidase B
KEGG ortholog K01282
Symbol: DAP2
EC: 3.4.14.-

[Functional classification]
  KEGG Orthology (KO) > Brite Hierarchies > Protein families: metabolism > Peptidases and inhibitors
  Peptidases and inhibitors > Serine peptidases > Family S9: prolyl oligopeptidase family

[Genes in model organisms]
  Saccharomyces cerevisiae (budding yeast): DAP2
  Schizosaccharomyces pombe (fission yeast): dpp2

[Cross-references]
  COG: COG1506
  GO: 0008239

[References]
  Roberts CJ et al. Structure, biosynthesis, and localization of dipeptidyl aminopeptidase B, an integral membrane glycoprotein of the yeast vacuole. J Cell Biol 108:1363-73 (1989) PMID:2647766
